An enzyme

Reaction
* (1) (R)-3-(phenyl)lactate + NAD+ = 3-phenylpyruvate + NADH + H+
* (2) (R)-3-(4-hydroxyphenyl)lactate + NAD+ = 3-(4-hydroxyphenyl)pyruvate + NADH + H+
* (3) (R)-(indol-3-yl)lactate + NAD+ = (indol-3-yl)pyruvate + NADH + H+

Reactions in KEGG
* Phenyllactate + NAD+ <=> Phenylpyruvate + NADH + H+ (R01370)
* (R)-3-(4-Hydroxyphenyl)lactate + NAD+ <=> 3-(4-Hydroxyphenyl)pyruvate + NADH + H+ (R03337)
* (R)-(Indol-3-yl)lactate + NAD+ <=> Indolepyruvate + NADH + H+ (R12256)

Substrates
* (R)-3-(phenyl)lactate; NAD+; (R)-3-(4-hydroxyphenyl)lactate; (R)-(indol-3-yl)lactate

Products
* 3-phenylpyruvate; NADH; H+; 3-(4-hydroxyphenyl)pyruvate; (indol-3-yl)pyruvate

Pathways
* Tyrosine metabolism (map00350)
* Phenylalanine metabolism (map00360)
* Tryptophan metabolism (map00380)
* Tropane, piperidine and pyridine alkaloid biosynthesis (map00960)
* Metabolic pathways (map01100)
* Biosynthesis of secondary metabolites (map01110)

This enzyme is aromatic 2-oxoacid reductase.
EC 1.1.1.110
Class: Oxidoreductases > Acting on the CH-OH group of donors > With NAD+ or NADP+ as acceptor
Systematic name: aromatic 2-oxoacid:NAD+ oxidoreductase
Also called: (R)-aromatic lactate dehydrogenase; (R)-4-hydroxyphenyllactate dehydrogenase; indolelactate:NAD+ oxidoreductase; indolelactate dehydrogenase; fldH (gene name); (indol-3-yl)lactate:NAD+ oxidoreductase

Comment
* The enzymes from anaerobic bacteria such as Clostridium sporogenes participate in the fermentation pathways of L-phenylalanine, L-tyrosine and L-tryptophan. The enzyme from the yeast Candida maltosa has similar activity, but, unlike the bacterial enzyme, requires Mn2+ and can also use NADPH with lower activity.

Orthologs
* aromatic 2-oxoacid reductase (fldH, K23109)

History
* EC 1.1.1.110 created 1972 (EC 1.1.1.222 created 2000, incorporated 2018), modified 2018

References
* Jean M and DeMoss RD. Indolelactate dehydrogenase from Clostridium sporogenes. Can J Microbiol 14:429-35 (1968) PMID:4384683
* Giesel H and Simon H. On the occurrence of enoate reductase and 2-oxo-carboxylate reductase in clostridia and some observations on the amino acid fermentation by Peptostreptococcus anaerobius. Arch Microbiol 135:51-7 (1983) PMID:6354130
* Bode R et al. Purification and properties of D-aromatic lactate dehydrogenase an enzyme involved in the catabolism of the aromatic amino acids of Candida maltosa. Biochem Physiol Pflanzen 181:189-198 (1986)
* Dickert S et al. The involvement of coenzyme A esters in the dehydration of (R)-phenyllactate to (E)-cinnamate by Clostridium sporogenes. Eur J Biochem 267:3874-84 (2000) PMID:10849007
* Dodd D et al. A gut bacterial pathway metabolizes aromatic amino acids into nine circulating metabolites. Nature 551:648-652 (2017) PMID:29168502
